MNXR194564: reaction in the MetaNetX namespace

Reaction: acetyl-CoA + tyramine = H(+) + N-acetyltyramine + CoA
Mass and charge balanced.

The same reaction in each source database:
- Rhea 66136: tyramine + acetyl-CoA = N-acetyltyramine + CoA + H(+)
